Mitotic G1 phase and G1/S transition

Organism: Homo sapiens
Source: Reactome R-HSA-453279

Part of: Cell Cycle, Mitotic
Contains the pathways:
- G1 Phase (followed by: G1/S Transition)
- G1/S Transition
- G0 and Early G1

Mitotic G1-G1/S phase involves G1 phase of the mitotic interphase and G1/S transition, when a cell commits to DNA replication and divison genetic and cellular material to two daughter cells.
During early G1, cells can enter a quiescent G0 state. In quiescent cells, the evolutionarily conserved DREAM complex, consisting of the pocket protein family member p130 (RBL2), bound to E2F4 or E2F5, and the MuvB complex, represses transcription of cell cycle genes (reviewed by Sadasivam and DeCaprio 2013).
During early G1 phase in actively cycling cells, transcription of cell cycle genes is repressed by another pocket protein family member, p107 (RBL1), which forms a complex with E2F4 (Ferreira et al. 1998, Cobrinik 2005). RB1 tumor suppressor, the product of the retinoblastoma susceptibility gene, is the third member of the pocket protein family. RB1 binds to E2F transcription factors E2F1, E2F2 and E2F3 and inhibits their transcriptional activity, resulting in prevention of G1/S transition (Chellappan et al. 1991, Bagchi et al. 1991, Chittenden et al. 1991, Lees et al. 1993, Hiebert 1993, Wu et al. 2001). Once RB1 is phosphorylated on serine residue S795 by Cyclin D:CDK4/6 complexes, it can no longer associate with and inhibit E2F1-3. Thus, CDK4/6-mediated phosphorylation of RB1 leads to transcriptional activation of E2F1-3 target genes needed for the S phase of the cell cycle (Connell-Crowley et al. 1997). CDK2, in complex with cyclin E, contributes to RB1 inactivation and also activates proteins needed for the initiation of DNA replication (Zhang 2007). Expression of D type cyclins is regulated by extracellular mitogens (Cheng et al. 1998, Depoortere et al. 1998). Catalytic activities of CDK4/6 and CDK2 are controlled by CDK inhibitors of the INK4 family (Serrano et al. 1993, Hannon and Beach 1994, Guan et al. 1994, Guan et al. 1996, Parry et al. 1995) and the Cip/Kip family, respectively.
Evidence (PubMed): 8259215, 8001816, 1828393, 8246996, 9508775, 11719808, 23842645, 8741839, 9448290, 9724731, 1828392, 8078588, 17244524, 9190208, 1828394, 8497257, 15838516, 7859739, 10773440

Genes (sub-pathways included) (139): ABL1, ADRM1, AKT1, AKT2, AKT3, CABLES1, CCNA1, CCNA2, CCNB1, CCND1, CCND2, CCND3, CCNE1, CCNE2, CCNH, CDC25A, CDC45, CDC6, CDC7, CDK1, CDK2, CDK4, CDK6, CDK7, CDKN1A, CDKN1B, CDKN1C, CDKN2A, CDKN2B, CDKN2C, CDKN2D, CDT1, CKS1B, CUL1, DBF4, DHFR, DYRK1A, E2F1, E2F2, E2F3, E2F4, E2F5, E2F6, FBXO5, GMNN, HDAC1, JAK2, LIN37, LIN52, LIN54, LIN9, LYN, MAX, MCM10, MCM2, MCM3, MCM4, MCM5, MCM6, MCM7, MCM8, MNAT1, MYBL2, MYC, ORC1, ORC2, ORC3, ORC4, ORC5, ORC6, PCNA, POLA1, POLA2, POLE, POLE2, POLE3, POLE4, PPP2CA, PPP2CB, PPP2R1A, PPP2R1B, PPP2R2A, PPP2R3B, PRIM1, PRIM2, PSMA1, PSMA2, PSMA3, PSMA4, PSMA5, PSMA6, PSMA7, PSMB1, PSMB2, PSMB3, PSMB4, PSMB5, PSMB6, PSMB7, PSMC1, PSMC2, PSMC3, PSMC4, PSMC5, PSMC6, PSMD1, PSMD11, PSMD12, PSMD13, PSMD14, PSMD2, PSMD3, PSMD6, PSMD7, PSMD8, PTK6, RB1, RBBP4, RBL1, RBL2, RPA1, RPA2, RPA3, RPA4, RPS27A, RRM2, SEM1, SKP1, SKP2, SRC, TFDP1, TFDP2, TK1, TOP2A, TYMS, UBA52, UBB, UBC, WEE1